Serine/threonine-protein kinase Chk1 (gene CHEK1, UniProt O14757, HMDBP01474, locus 11q24.2)

Organism: Homo sapiens
Type: enzyme
EC: 2.7.11.1
Location: Nucleus; Cytoplasm; Cytoplasm; cytoskeleton; centrosome
General function: Involved in protein kinase activity
Specific function: Required for checkpoint mediated cell cycle arrest in response to DNA damage or the presence of unreplicated DNA. May also negatively regulate cell cycle progression during unperturbed cell cycles. Recognizes the substrate consensus sequence [R-X-X- S/T]. Binds to and phosphorylates CDC25A, CDC25B and CDC25C. Phosphorylation of CDC25A at 'Ser-178' and 'Thr-507' and phosphorylation of CDC25C at 'Ser-216' creates binding sites for 14-3-3 proteins which inhibit CDC25A and CDC25C. Phosphorylation of CDC25A at 'Ser-76', 'Ser-124', 'Ser-178', 'Ser-279' and 'Ser- 293' promotes proteolysis of CDC25A. Inhibition of CDC25 activity leads to increased inhibitory tyrosine phosphorylation of CDK- cyclin complexes and blocks cell cycle progression. Binds to and phosphorylates RAD51 at 'Thr-309', which may enhance the association of RAD51 with chromatin and promote DNA repair by homologous recombination. Binds to and phosphorylates TLK1 at 'Ser-743', which prevents the TLK1-dependent phosphorylation of the chromatin assembly factor ASF1A. This may affect chromatin assembly during S phase or DNA repair. May also phosphorylate multiple sites within the C-terminus of TP53, which promotes activation of TP53 by acetylation and enhances suppression of cellular proliferation
Domains: Pkinase (PF00069)

Associated metabolites:
Adenosine triphosphate; ADP

Gene Ontology:
Function: binding; protein serine/threonine kinase activity; protein kinase activity; catalytic activity; atp binding; adenyl ribonucleotide binding; adenyl nucleotide binding; purine nucleoside binding; transferase activity; transferase activity, transferring phosphorus-containing groups; nucleoside binding; kinase activity
Process: metabolic process; protein amino acid phosphorylation; phosphorylation; phosphate metabolic process; phosphorus metabolic process; cellular metabolic process

References:
PMID 14702039, PMID 15489334, PMID 18669648, PMID 19690332, PMID 18691976, PMID 19369195, PMID 19413330, PMID 17525332, PMID 17370265, PMID 17344846, PMID 10859164, PMID 12766152, PMID 14657349, PMID 12660173, PMID 9278511, PMID 9382850, PMID 10717241, PMID 10673501, PMID 11535615, PMID 11390642, PMID 11821419, PMID 12446774, PMID 11836499, PMID 12399544, PMID 12676583, PMID 14681206, PMID 12588868, PMID 12676925, PMID 12676962, PMID 12759351, PMID 14559997, PMID 12955071, PMID 14988723, PMID 14681223, PMID 15311285, PMID 15707391, PMID 15710331, PMID 15870257, PMID 15659650, PMID 15798197, PMID 15665856, PMID 15650047, PMID 19716789, PMID 10761933, PMID 12244092, PMID 15974586